Type: chemical
Organism: Homo sapiens

Targets:
1. [this chemical] up-regulates the activity of HTR1A by chemical activation. PMID 9760039

Regulator: nafadotride
Identifier: CHEBI:64191